Thiamine diphosphate biosynthesis in Nitrosospira multiformis (strain ATCC 25196 / NCIMB 11849 / C 71)

Class: Cofactor biosynthesis

Member: Phosphomethylpyrimidine synthase, gene thiC (Nmul_A2285), UniProt Q2Y6P4, EC 4.1.99.17
  5-amino-1-(5-phospho-beta-D-ribosyl)imidazole + S-adenosyl-L-methionine = 4-amino-2-methyl-5-(phosphooxymethyl)pyrimidine + CO + 5'-deoxyadenosine + formate + L-methionine + 3 H(+) [RHEA:24840]
  Cofactors: [4Fe-4S] cluster
  Function: Catalyzes the synthesis of the hydroxymethylpyrimidine phosphate (HMP-P) moiety of thiamine from aminoimidazole ribotide (AIR) in a radical S-adenosyl-L-methionine (SAM)-dependent reaction.
  Evidence for the pathway: by sequence model
Member: Thiazole synthase, gene thiG (Nmul_A0070), UniProt Q2YCZ2, EC 2.8.1.10
  [ThiS sulfur-carrier protein]-C-terminal-Gly-aminoethanethioate + 2-iminoacetate + 1-deoxy-D-xylulose 5-phosphate = [ThiS sulfur-carrier protein]-C-terminal Gly-Gly + 2-[(2R,5Z)-2-carboxy-4-methylthiazol-5(2H)-ylidene]ethyl phosphate + 2 H2O + H(+) [RHEA:26297]
  Location: Cytoplasm
  Function: Catalyzes the rearrangement of 1-deoxy-D-xylulose 5-phosphate (DXP) to produce the thiazole phosphate moiety of thiamine. Sulfur is provided by the thiocarboxylate moiety of the carrier protein ThiS. In vitro, sulfur can be provided by H(2)S.
  Evidence for the pathway: by sequence model

Sub-pathway: thiamine phosphate from 4-amino-2-methyl-5-diphosphomethylpyrimidine and 4-methyl-5-(2-phosphoethyl)-thiazole
Step 1 of 1: Thiamine-phosphate synthase, gene thiE (Nmul_A2628), UniProt Q2Y5Q6, EC 2.5.1.3
  2-[(2R,5Z)-2-carboxy-4-methylthiazol-5(2H)-ylidene]ethyl phosphate + 4-amino-2-methyl-5-(diphosphooxymethyl)pyrimidine + 2 H(+) = thiamine phosphate + CO2 + diphosphate [RHEA:47844]
  2-(2-carboxy-4-methylthiazol-5-yl)ethyl phosphate + 4-amino-2-methyl-5-(diphosphooxymethyl)pyrimidine + 2 H(+) = thiamine phosphate + CO2 + diphosphate [RHEA:47848]
  4-methyl-5-(2-phosphooxyethyl)-thiazole + 4-amino-2-methyl-5-(diphosphooxymethyl)pyrimidine + H(+) = thiamine phosphate + diphosphate [RHEA:22328]
  Cofactors: Mg(2+)
  Function: Condenses 4-methyl-5-(beta-hydroxyethyl)thiazole monophosphate (THZ-P) and 2-methyl-4-amino-5-hydroxymethyl pyrimidine pyrophosphate (HMP-PP) to form thiamine monophosphate (TMP).
  Evidence for the pathway: by sequence model
